Enzyme: peptidyltransferase
EC 2.3.2.12
Class: Transferases > Acyltransferases > Aminoacyltransferases
Systematic name: peptidyl-tRNA:aminoacyl-tRNA N-peptidyltransferase
Also called: transpeptidase; ribosomal peptidyltransferase

[Reaction]
* peptidyl-tRNA1 + aminoacyl-tRNA2 = tRNA1 + peptidyl(aminoacyl-tRNA2)

[Reactions in KEGG]
* Aminoacyl-tRNA + Peptidyl-tRNA <=> tRNA + Peptidyl-aminoacyl-tRNA (R04685)

[Substrates]
* peptidyl-tRNA1; aminoacyl-tRNA2

[Products]
* tRNA1; peptidyl(aminoacyl-tRNA2)

[Comment]
* The enzyme is a ribozyme. Two non-equivlant ribonucleoprotein subunits operate in non-concerted fashion in peptide elongation. The small subunit forms the mRNA-binding machinery and decoding center, the large subunit performs the main ribosomal catalytic function in the peptidyl-transferase center.

[History]
* EC 2.3.2.12 created 1976

[References]
* Rychlik I. Release of lysine peptides by puromycin from polylysyl-transfer ribonucleic acid in the presence of ribosomes. Biochim Biophys Acta 114:425-7 (1966) PMID:5329275
* Rychlik I et al. Substrate specificity of ribosomal peptidyl transferase: 2'(3')-O-aminoacyl nucleosides as acceptors of the peptide chain on the amino acid site. J Mol Biol 43:13-24 (1969) PMID:4897787
* TRAUT RR and MONRO RE. THE PUROMYCIN REACTION AND ITS RELATION TO PROTEIN SYNTHESIS. J Mol Biol 10:63-72 (1964) PMID:14222897
* Voorhees RM et al. Insights into substrate stabilization from snapshots of the peptidyl transferase  center of the intact 70S ribosome. Nat Struct Mol Biol 16:528-33 (2009) PMID:19363482
